Organism: Staphylococcus aureus (strain USA300)

Sub-pathway: heme A from heme O
Step 1 of 1: Heme A synthase, gene ctaA (SAUSA300_1015), UniProt Q2FHW5, EC 1.17.99.9
  Fe(II)-heme o + 2 A + H2O => Fe(II)-heme a + 2 AH2 [RHEA:63388]
  Cofactors: heme b
  Location: Cell membrane; Multi-pass membrane protein
  Evidence for the pathway: by sequence model

Pathway: heme A biosynthesis (porphyrin-containing compound metabolism) in Staphylococcus aureus (strain USA300).
